Reaction: CTP + Phosphatidic acid (homo sapiens) + H(+) = CDP diacylglycerol (homo sapiens) + diphosphate
Mass and charge balanced.

The same reaction in each source database:
- BiGG: Diphosphate + CDP diacylglycerol (homo sapiens) = CTP C9H12N3O14P3 + H+ + Phosphatidic acid (homo sapiens)

Names: Phosphatidate cytidylyltransferase

Source identifiers: BiGG CDS, BiGG CDSm
MetaNetX MNXR189947
